A compound

Properties:
- Formula: C56H82O3
- Exact mass: 802.6264
- Mol weight: 803.25

Reactions:
- beta-Dihydromenaquinone-9 + 2 Reduced ferredoxin + Oxygen <=> this compound + 2 Oxidized ferredoxin + H2O (R12073, EC 1.14.15.27)
- 3'-Phosphoadenylyl sulfate + this compound <=> Adenosine 3',5'-bisphosphate + omega-Sulfo-beta-dihydromenaquinone-9 (R12794, EC 2.8.2.40)

Classification:
- Lipids > PR  Prenol lipids > PR02 Quinones and hydroquinones > PR0201 Ubiquinones

This compound is omega-Hydroxy-beta-dihydromenaquinone-9.
KEGG compound C21885
